Relations of Homo sapiens FANCF in Comparative Toxicogenomics Database, through Pathway Commons

FANCF is affected by Arsenic [PMID 25304211]; Manganese [PMID 17175027]; N(alpha)-methyl-L-tryptophan [PMID 31054353]; Resveratrol [PMID 23557933]; Vincristine [PMID 23649840]; acrylamide [PMID 32763439]; benzo[a]pyrene [PMID 27901495]; cadmium atom [PMID 21120746]; carbamazepine [PMID 24752500]; cobalt dichloride [PMID 19320972]; copper(II) sulfate [PMID 19549813]; diclofenac [PMID 24752500]; ethyl methanesulfonate [PMID 23649840]; formaldehyde [PMID 20655997, 23649840]; lycopene [PMID 16886892]; manganese(II) chloride [PMID 17175027]; menadione [PMID 20044591]; methyl methanesulfonate [PMID 23649840, 26011545]; ouabain [PMID 24124520]; ozone [PMID 35430440]; paracetamol [PMID 26690555, 33387578]; rotenone [PMID 18191903]; thimerosal [PMID 16870260]; urethane [PMID 28818685].